A biochemical reaction

[Equation]
Trimethylamine + Coenzyme M <=> 2-(Methylthio)ethanesulfonate + Dimethylamine

[Compounds]
Dimethylamine (C00543, C2H7N)
Trimethylamine (C00565, C3H9N)
Coenzyme M (C03576, C2H6O3S2)
2-(Methylthio)ethanesulfonate (C03920, C3H8O3S2)

[Substrate-product pairs]
Coenzyme M / 2-(Methylthio)ethanesulfonate (RC00035)
Dimethylamine / Trimethylamine (RC00732)
Trimethylamine / 2-(Methylthio)ethanesulfonate (RC02984)

[Pathways]
Methane metabolism (map00680)
Metabolic pathways (map01100)
Microbial metabolism in diverse environments (map01120)
Carbon metabolism (map01200)

[Modules]
Methanogenesis, methylamine/dimethylamine/trimethylamine => methane (M00563)

The reaction described above: trimethylamine:coenzyme M methyltransferase
KEGG reaction R09124

[Enzymes]
[methyl-Co(III) methylamine-specific corrinoid protein]---coenzyme M methyltransferase (EC 2.1.1.247)
trimethylamine---corrinoid protein Co-methyltransferase (EC 2.1.1.250)

[Orthologs]
[methyl-Co(III) methylamine-specific corrinoid protein]:coenzyme M methyltransferase (mtbA, K14082)
trimethylamine---corrinoid protein Co-methyltransferase (mttB, K14083)
trimethylamine corrinoid protein (mttC, K14084)

[Comment]
methylcobamide:CoM methyltransferase: mtbA
trimethylamine methyltransferase: mttB
trimethylamine corrinoid protein: mttC
two-step reaction (see R10016+R10000)
